A mathematical model (Homo sapiens)

62. IRAK2_TRAF6PP4Disassociation: IRAK2_TRAF6_PP4 [cytoplasm] => IRAK2_TRAF6 [cytoplasm] + PP4 [cytoplasm]
   modifier: IRAK2_TRAF6_PP4 [cytoplasm]
   rate = krelTRAF6PP4 * IRAK2_TRAF6_PP4
63. Transcription_cFos_byAP1: cFos_cJun [nucleus] => cFos_cJun [nucleus] + cFos_mRNA [cytoplasm]
   modifier: cFos_cJun [nucleus]
   rate = ksyncFosmRNA * cFos_cJun * kAP1activity
64. cFosmRNA_Degradation: cFos_mRNA [cytoplasm] => Sink [cytoplasm]
   modifier: cFos_mRNA [cytoplasm]
   rate = kdegcFosmRNA * cFos_mRNA
65. cFosSynthesis: cFos_mRNA [cytoplasm] => cFos_mRNA [cytoplasm] + cFos [cytoplasm]
   modifier: cFos_mRNA [cytoplasm]
   rate = ksyncFos * cFos_mRNA
66. cFosDegradation: cFos [cytoplasm] => Sink [cytoplasm]
   modifier: cFos [cytoplasm]
   rate = kdegcFos * cFos
67. cFosPhosphorylation_p38: p38_P [cytoplasm] + cFos [cytoplasm] => p38_P [cytoplasm] + cFos_P [nucleus]
   modifiers: p38_P [cytoplasm], cFos [cytoplasm]
   rate = kphoscFos * p38_P * cFos
68. cFosDephosphorylation: cFos_P [nucleus] => cFos [cytoplasm]
   modifier: cFos_P [nucleus]
   rate = kdephoscFos * cFos_P
69. MKP1Synthesis: cFos_cJun [nucleus] => MKP1 [cytoplasm] + cFos_cJun [nucleus]
   modifier: cFos_cJun [nucleus]
   rate = ksynMKP1 * cFos_cJun * kAP1activity
70. MKP1Synthesis_cJun_dimer: cJun_dimer [nucleus] => MKP1 [cytoplasm] + cJun_dimer [nucleus]
   modifier: cJun_dimer [nucleus]
   rate = ksynMKP1cJun * cJun_dimer
71. MKP1Degradation: MKP1 [cytoplasm] => Sink [cytoplasm]
   modifier: MKP1 [cytoplasm]
   rate = kdegMKP1 * MKP1
72. cFosDephosphorylationByDusp16: cFos_P [nucleus] + DUSP16 [cytoplasm] => cFos [cytoplasm] + DUSP16 [cytoplasm]
   modifiers: cFos_P [nucleus], DUSP16 [cytoplasm]
   rate = kdephoscFosDUSP16 * cFos_P * DUSP16
73. cFoscJunBinding: cFos_P [nucleus] + cJun_P [nucleus] => cFos_cJun [nucleus]
   modifiers: cFos_P [nucleus], cJun_P [nucleus]
   rate = kbincFoscJun * cFos_P * cJun_P
74. cFoscJunRelease: cFos_cJun [nucleus] => cFos_P [nucleus] + cJun_P [nucleus]
   modifier: cFos_cJun [nucleus]
   rate = krelcFoscJun * cFos_cJun
75. OSM_OSMR_binding: OSM [ecm] + OSMR [membrane] => OSM_OSMR [membrane]
   modifiers: OSM [ecm], OSMR [membrane]
   rate = kbinOSMOSMR * OSM * OSMR
76. OSM_OSMR_release: OSM_OSMR [membrane] => OSM [ecm] + OSMR [membrane]
   modifier: OSM_OSMR [membrane]
   rate = krelOSMOSMR * OSM_OSMR
77. OSM_OSMRa_binding: OSM [ecm] + OSMRa [membrane] => OSM_OSMRa [membrane]
   modifiers: OSM [ecm], OSMRa [membrane]
   rate = kbinOSMOSMRa * OSM * OSMRa
78. OSM_OSMRa_release: OSM_OSMRa [membrane] => OSM [ecm] + OSMRa [membrane]
   modifier: OSM_OSMRa [membrane]
   rate = krelOSMOSMRa * OSM_OSMRa
79. JAK1_Phosphorylation: JAK1 [cytoplasm] + OSM_OSMR [membrane] => JAK1_P [cytoplasm] + OSM_OSMR [membrane]
   modifiers: JAK1 [cytoplasm], OSM_OSMR [membrane]
   rate = kphosJAK1 * JAK1 * OSM_OSMR
80. JAK1_Dephosphorylation: JAK1_P [cytoplasm] => JAK1 [cytoplasm]
   modifier: JAK1_P [cytoplasm]
   rate = kdephosJAK1 * JAK1_P
81. JAK1_DephosphorylationByPTPRT: JAK1_P [cytoplasm] + PTPRT [cytoplasm] => JAK1 [cytoplasm] + PTPRT [cytoplasm]
   modifiers: JAK1_P [cytoplasm], PTPRT [cytoplasm]
   rate = kdephosJAK1PTPRT * JAK1_P * PTPRT
82. STAT3_Phosphorylation: STAT3_cyt [cytoplasm] + JAK1_P [cytoplasm] => STAT3_P_cyt [cytoplasm] + JAK1_P [cytoplasm]
   modifiers: STAT3_cyt [cytoplasm], JAK1_P [cytoplasm]
   rate = kphosSTAT3 * STAT3_cyt * JAK1_P
83. STAT3_cyt_Dephosphorylation: STAT3_P_cyt [cytoplasm] => STAT3_cyt [cytoplasm]
   modifier: STAT3_P_cyt [cytoplasm]
   rate = kdephosSTAT3 * STAT3_P_cyt
84. STAT3_cyt_DephosphorylationByPTPRT: STAT3_P_cyt [cytoplasm] + PTPRT [cytoplasm] => STAT3_cyt [cytoplasm] + PTPRT [cytoplasm]
   modifiers: STAT3_P_cyt [cytoplasm], PTPRT [cytoplasm]
   rate = kdephosSTAT3PTPRT * STAT3_P_cyt * PTPRT
85. STAT3_nuc_Dephosphorylation: STAT3_P_nuc [nucleus] => STAT3_nuc [nucleus]
   modifier: STAT3_P_nuc [nucleus]
   rate = kdephosSTAT3nuc * STAT3_P_nuc
86. STAT3_nuc_DephosphorylationByPTPRT: STAT3_P_nuc [nucleus] + PTPRT [cytoplasm] => STAT3_nuc [nucleus] + PTPRT [cytoplasm]
   modifiers: STAT3_P_nuc [nucleus], PTPRT [cytoplasm]
   rate = kdephosSTAT3nucPTPRT * STAT3_P_nuc * PTPRT
87. STAT3_transport_to_nucleus: STAT3_P_cyt [cytoplasm] => STAT3_P_nuc [nucleus]
   modifier: STAT3_P_cyt [cytoplasm]
   rate = kcyt2nucSTAT3 * STAT3_P_cyt
88. STAT3_transport_from_nucleus: STAT3_nuc [nucleus] => STAT3_cyt [cytoplasm]
   modifier: STAT3_nuc [nucleus]
   rate = knuc2cytSTAT3 * STAT3_nuc
89. cFos_induction_by_STAT3: STAT3_P_nuc [nucleus] => STAT3_P_nuc [nucleus] + cFos_mRNA [cytoplasm]
   modifier: STAT3_P_nuc [nucleus]
   rate = ksyncFosmRNAStat3 * STAT3_P_nuc
90. PTPRT_induction_by_STAT3: STAT3_P_nuc [nucleus] => STAT3_P_nuc [nucleus] + PTPRT [cytoplasm]
   modifier: STAT3_P_nuc [nucleus]
   rate = ksynPTPRT * STAT3_P_nuc
91. PTPRT_degradation: PTPRT [cytoplasm] => Sink [cytoplasm]
   modifier: PTPRT [cytoplasm]
   rate = kdegPTPRT * PTPRT
92. STAT3_induction_of_SOCS3: STAT3_P_nuc [nucleus] => STAT3_P_nuc [nucleus] + SOCS3_mRNA [cytoplasm]
   modifier: STAT3_P_nuc [nucleus]
   rate = ksynSOCS3mRNA * STAT3_P_nuc
93. SOCS3mRNAdegradation: SOCS3_mRNA [cytoplasm] => Sink [cytoplasm]
   modifier: SOCS3_mRNA [cytoplasm]
   rate = kdegSOCS3mRNA * SOCS3_mRNA
94. SOCS3_translation: SOCS3_mRNA [cytoplasm] => SOCS3_mRNA [cytoplasm] + SOCS3 [cytoplasm]
   modifier: SOCS3_mRNA [cytoplasm]
   rate = ksynSOCS3 * SOCS3_mRNA
95. SOCS3_degradation: SOCS3 [cytoplasm] => Sink [cytoplasm]
   modifier: SOCS3 [cytoplasm]
   rate = kdegSOCS3 * SOCS3
96. SOCS3_OSMR_binding: SOCS3 [cytoplasm] + OSMR [membrane] => OSMR_SOCS3 [membrane]
   modifiers: SOCS3 [cytoplasm], OSMR [membrane]
   rate = kbinSOCS3OSMR * SOCS3 * OSMR
97. SOCS3_OSMR_release: OSMR_SOCS3 [membrane] => SOCS3 [cytoplasm] + OSMR [membrane]
   modifier: OSMR_SOCS3 [membrane]
   rate = krelSOCS3OSMR * OSMR_SOCS3
98. OSM_degradation: OSM [ecm] => Sink [cytoplasm]
   modifier: OSM [ecm]
   rate = kdegOSM * OSM
99. MMP1InhibtionByTIMP1: MMP1 [ecm] + TIMP1 [ecm] => MMP1_TIMP1 [ecm]
   modifiers: MMP1 [ecm], TIMP1 [ecm]
   rate = kinhibMMP1TIMP1 * MMP1 * TIMP1
100. MMP1_TIMP1release: MMP1_TIMP1 [ecm] => MMP1 [ecm] + TIMP1 [ecm]
   modifier: MMP1_TIMP1 [ecm]
   rate = krelMMP1 * MMP1_TIMP1
101. MMP3InhibtionByTIMP1: MMP3 [ecm] + TIMP1 [ecm] => MMP3_TIMP1 [ecm]
   modifiers: MMP3 [ecm], TIMP1 [ecm]
   rate = kinhibMMP3TIMP1 * MMP3 * TIMP1
102. MMP3_TIMP1release: MMP3_TIMP1 [ecm] => MMP3 [ecm] + TIMP1 [ecm]
   modifier: MMP3_TIMP1 [ecm]
   rate = krelMMP3 * MMP3_TIMP1
103. MMP13InhibtionByTIMP1: MMP13 [ecm] + TIMP1 [ecm] => MMP13_TIMP1 [ecm]
   modifiers: MMP13 [ecm], TIMP1 [ecm]
   rate = kinhibMMP13TIMP1 * MMP13 * TIMP1
104. MMP13_TIMP1release: MMP13_TIMP1 [ecm] => MMP13 [ecm] + TIMP1 [ecm]
   modifier: MMP13_TIMP1 [ecm]
   rate = krelMMP13 * MMP13_TIMP1
105. ADAMTS4InhibtionByTIMP1: ADAMTS4 [ecm] + TIMP1 [ecm] => ADAMTS4_TIMP1 [ecm]
   modifiers: ADAMTS4 [ecm], TIMP1 [ecm]
   rate = kinhibADAMTS4TIMP1 * ADAMTS4 * TIMP1
106. ADAMTS4_TIMP1release: ADAMTS4_TIMP1 [ecm] => ADAMTS4 [ecm] + TIMP1 [ecm]
   modifier: ADAMTS4_TIMP1 [ecm]
   rate = krelADAMTS4TIMP1 * ADAMTS4_TIMP1
107. Collagen2DegradationByMMP1: Collagen2 [ecm] + MMP1 [ecm] => MMP1 [ecm] + ColFrag [ecm]
   modifiers: Collagen2 [ecm], MMP1 [ecm]
   rate = kdegCollagen2mmp1 * Collagen2 * MMP1
108. Collagen2DegradationByMMP13: Collagen2 [ecm] + MMP13 [ecm] => MMP13 [ecm] + ColFrag [ecm]
   modifiers: Collagen2 [ecm], MMP13 [ecm]
   rate = kdegCollagen2mmp13 * Collagen2 * MMP13
109. AggrecanDegradationByADAMTS4: Aggrecan_Collagen2 [ecm] + ADAMTS4 [ecm] => ADAMTS4 [ecm] + Collagen2 [ecm] + AggFrag [ecm]
   modifiers: Aggrecan_Collagen2 [ecm], ADAMTS4 [ecm]
   rate = kdegAggrecan * Aggrecan_Collagen2 * ADAMTS4
110. MatriptaseSynthesis: cFos_cJun [nucleus] => Matriptase [cytoplasm] + cFos_cJun [nucleus]
   modifier: cFos_cJun [nucleus]
   rate = ksynMatriptase * cFos_cJun * kAP1activity
111. MatriptaseDegradation: Matriptase [cytoplasm] => Sink [cytoplasm]
   modifier: Matriptase [cytoplasm]
   rate = kdegMatriptase * Matriptase
112. SP1Synthesis: cFos_cJun [nucleus] => SP1 [nucleus] + cFos_cJun [nucleus]
   modifier: cFos_cJun [nucleus]
   rate = ksynSP1 * cFos_cJun * kAP1activity
113. SP1Degradation: SP1 [nucleus] => Sink [cytoplasm]
   modifier: SP1 [nucleus]
   rate = kdegSP1 * SP1
114. SP1_TIMP1_DNAbinding: SP1 [nucleus] + TIMP1_DNA [nucleus] => SP1_TIMP1_DNA [nucleus]
   modifiers: SP1 [nucleus], TIMP1_DNA [nucleus]
   rate = kbinSP1TIMP1DNA * SP1 * TIMP1_DNA
115. SP1_TIMP1_DNArelease: SP1_TIMP1_DNA [nucleus] => SP1 [nucleus] + TIMP1_DNA [nucleus]
   modifier: SP1_TIMP1_DNA [nucleus]
   rate = krelSP1TIMP1DNA * SP1_TIMP1_DNA
116. TIMP1_transcription_STAT3: STAT3_P_nuc [nucleus] + TIMP1_DNA [nucleus] => STAT3_P_nuc [nucleus] + TIMP1_DNA [nucleus] + TIMP1_mRNA [cytoplasm]
   modifiers: STAT3_P_nuc [nucleus], TIMP1_DNA [nucleus]
   rate = ksynTIMP1mRNAStat3 * STAT3_P_nuc * TIMP1_DNA
117. TIMP1BasalTranscription: TIMP1_DNA [nucleus] => TIMP1_mRNA [cytoplasm] + TIMP1_DNA [nucleus]
   modifier: TIMP1_DNA [nucleus]
   rate = ksynbasalTIMP1mRNA * TIMP1_DNA
118. TIMP1Transcription_AP1: cFos_cJun [nucleus] + TIMP1_DNA [nucleus] => cFos_cJun [nucleus] + TIMP1_mRNA [cytoplasm] + TIMP1_DNA [nucleus]
   modifiers: cFos_cJun [nucleus], TIMP1_DNA [nucleus]
   rate = ksynTIMP1mRNA * cFos_cJun * TIMP1_DNA * kAP1activity
119. TIMP3BasalTranscriptionn: Source [cytoplasm] => TIMP3_mRNA [cytoplasm]
   modifier: Source [cytoplasm]
   rate = ksynbasalTIMP3mRNA * Source
120. TIMP3Transcription_AP1: cFos_cJun [nucleus] => cFos_cJun [nucleus] + TIMP3_mRNA [cytoplasm]
   modifier: cFos_cJun [nucleus]
   rate = ksynTIMP3mRNA * cFos_cJun * kAP1activity
121. TIMP3Transcription_STAT3: STAT3_P_nuc [nucleus] => STAT3_P_nuc [nucleus] + TIMP3_mRNA [cytoplasm]
   modifier: STAT3_P_nuc [nucleus]
   rate = ksynTIMP3mRNAStat3 * STAT3_P_nuc * kAP1activity
122. TIMP3Translation: TIMP3_mRNA [cytoplasm] => TIMP3_mRNA [cytoplasm] + TIMP3 [ecm]
   modifier: TIMP3_mRNA [cytoplasm]
   rate = ksynTIMP3 * TIMP3_mRNA
123. TIMP3mRNADegradation: TIMP3_mRNA [cytoplasm] => Sink [cytoplasm]
   modifier: TIMP3_mRNA [cytoplasm]
   rate = kdegTIMP3mRNA * TIMP3_mRNA
124. TIMP3Degradation: TIMP3 [ecm] => Sink [cytoplasm]
   modifier: TIMP3 [ecm]
   rate = kdegTIMP3 * TIMP3
125. ADAMTS4InhibitionByTimp3: TIMP3 [ecm] + ADAMTS4 [ecm] => ADAMTS4_TIMP3 [ecm]
   modifiers: TIMP3 [ecm], ADAMTS4 [ecm]
   rate = kinhibADAMTS4TIMP3 * TIMP3 * ADAMTS4
126. ADAMTS4_TIMP3release: ADAMTS4_TIMP3 [ecm] => ADAMTS4 [ecm] + TIMP3 [ecm]
   modifier: ADAMTS4_TIMP3 [ecm]
   rate = krelADAMTS4TIMP3 * ADAMTS4_TIMP3
127. MMP1InhibtionByTIMP3: MMP1 [ecm] + TIMP3 [ecm] => MMP1_TIMP3 [ecm]
   modifiers: MMP1 [ecm], TIMP3 [ecm]
   rate = kinhibMMP1TIMP3 * MMP1 * TIMP3
128. MMP1_TIMP3release: MMP1_TIMP3 [ecm] => MMP1 [ecm] + TIMP3 [ecm]
   modifier: MMP1_TIMP3 [ecm]
   rate = krelMMP1TIMP3 * MMP1_TIMP3
129. MMP3InhibtionByTIMP3: MMP3 [ecm] + TIMP3 [ecm] => MMP3_TIMP3 [ecm]
   modifiers: MMP3 [ecm], TIMP3 [ecm]
   rate = kinhibMMP3TIMP3 * MMP3 * TIMP3
130. MMP3_TIMP3release: MMP3_TIMP3 [ecm] => MMP3 [ecm] + TIMP3 [ecm]
   modifier: MMP3_TIMP3 [ecm]
   rate = krelMMP3TIMP3 * MMP3_TIMP3
131. MMP13InhibtionByTIMP3: MMP13 [ecm] + TIMP3 [ecm] => MMP13_TIMP3 [ecm]
   modifiers: MMP13 [ecm], TIMP3 [ecm]
   rate = kinhibMMP13TIMP3 * MMP13 * TIMP3
132. MMP13_TIMP3release: MMP13_TIMP3 [ecm] => MMP13 [ecm] + TIMP3 [ecm]
   modifier: MMP13_TIMP3 [ecm]
   rate = krelMMP13TIMP3 * MMP13_TIMP3

Parameters
kactMMP13mmp3 = 5e-08; kactMMP1mat = 1e-09; kactMMP1mmp3 = 1e-08; kactMMP3mat = 4e-06; kAP1activity = 1; kbincFoscJun = 5e-05; kbinIL1IL1R = 0.0001; kbinIL1IL1Ra = 0.0001; kbinIRAK2 = 5e-05; kbinOSMOSMR = 1e-05; kbinOSMOSMRa = 0.0001; kbinSOCS3OSMR = 0.005
kbinSP1TIMP1DNA = 1e-05; kbinTRAF6 = 1e-05; kcyt2nucSTAT3 = 0.001; kdedimercJun = 0.01; kdegADAMTS4 = 5e-05; kdegADAMTS4mRNA = 1.4e-05; kdegAggrecan = 3e-08; kdegcFos = 0.0002; kdegcFosmRNA = 0.003; kdegcJun = 0.00013; kdegcJunmRNA = 0.003; kdegCollagen2mmp1 = 5e-12
kdegCollagen2mmp13 = 5e-11; kdegDUSP16 = 0.00013; kdegIL1 = 0.0002; kdegMatriptase = 8e-06; kdegMKP1 = 0.0001; kdegMMP1 = 1e-06; kdegMMP13 = 1e-06; kdegMMP13mRNA = 6.4e-06; kdegMMP1mRNA = 6.4e-06; kdegMMP3 = 1e-06; kdegMMP3mRNA = 6.4e-06; kdegOSM = 4.8e-05
kdegPP4 = 0.0001; kdegPTPRT = 5e-05; kdegSOCS3 = 0.0008; kdegSOCS3mRNA = 0.0004; kdegSP1 = 2e-05; kdegTIMP1 = 2e-05; kdegTIMP1mRNA = 1.4e-05; kdegTIMP3 = 2e-05; kdegTIMP3mRNA = 1.4e-05; kdephoscFos = 0.0001; kdephoscFosDUSP16 = 0.0001; kdephoscJun = 0.01
kdephosJAK1 = 0.0004; kdephosJAK1PTPRT = 0.004; kdephosJNK = 0.001; kdephosJNKDUSP16 = 0.001; kdephosp38 = 0.001; kdephosp38MKP1 = 1e-05; kdephosSTAT3 = 1e-05; kdephosSTAT3nuc = 1e-07; kdephosSTAT3nucPTPRT = 0.0005; kdephosSTAT3PTPRT = 0.0008; kdimercJun = 5e-05; kinhibADAMTS4TIMP1 = 3e-06
kinhibADAMTS4TIMP3 = 0.0005; kinhibMMP13TIMP1 = 3e-07; kinhibMMP13TIMP3 = 1e-08; kinhibMMP1TIMP1 = 3e-07; kinhibMMP1TIMP3 = 1e-08; kinhibMMP3TIMP1 = 3e-07; kinhibMMP3TIMP3 = 1e-08; kinhibTRAF6 = 0.5; knuc2cytSTAT3 = 0.001; kphoscFos = 5e-07; kphoscJun = 0.0001; kphosJAK1 = 1e-05
kphosJNK = 0.0001; kphosp38 = 0.0001; kphosSTAT3 = 0.005; krelADAMTS4TIMP1 = 0.001; krelADAMTS4TIMP3 = 0.001; krelcFoscJun = 4e-05; krelIL1IL1R = 0.001; krelIL1IL1Ra = 0.0001; krelIRAK2 = 0.001; krelMMP1 = 0.001; krelMMP13 = 0.001; krelMMP13TIMP3 = 0.001
krelMMP1TIMP3 = 0.001; krelMMP3 = 0.001; krelMMP3TIMP3 = 0.001; krelOSMOSMR = 1e-05; krelOSMOSMRa = 1e-05; krelSOCS3OSMR = 1e-05; krelSP1TIMP1DNA = 5e-06; krelTRAF6 = 0.0001; krelTRAF6PP4 = 1e-06; ksynADAMTS4 = 0.0005; ksynADAMTS4mRNA = 0.0005; ksynADAMTS4mRNAcJun = 4e-06
ksynbasalcJunmRNA = 0.015; ksynbasalTIMP1mRNA = 0.00014; ksynbasalTIMP3mRNA = 0.00028; ksyncFos = 0.001; ksyncFosmRNA = 5e-06; ksyncFosmRNAStat3 = 0.05; ksyncJun = 0.0026; ksyncJunmRNA = 0.0125; ksyncJunmRNAcJun = 0.005; ksynDUSP16 = 0.005; ksynDUSP16cJun = 0.0002; ksynMatriptase = 9e-10
ksynMKP1 = 2.5e-05; ksynMKP1cJun = 1e-06; ksynMMP1 = 0.00015; ksynMMP13 = 1.5e-05; ksynMMP13mRNA = 0.0005; ksynMMP13mRNAcJun = 2e-05; ksynMMP1mRNA = 0.005; ksynMMP1mRNAcJun = 0.0002; ksynMMP3 = 3e-05; ksynMMP3mRNA = 0.005; ksynMMP3mRNAcJun = 0.0002; ksynPP4 = 0.005
ksynPP4cJun = 0.0002; ksynPTPRT = 0.0001; ksynSOCS3 = 0.001; ksynSOCS3mRNA = 0.006; ksynSP1 = 2e-05; ksynTIMP1 = 0.0002; ksynTIMP1mRNA = 5e-07; ksynTIMP1mRNAStat3 = 4e-05; ksynTIMP3 = 0.0004; ksynTIMP3mRNA = 5e-07; ksynTIMP3mRNAStat3 = 4e-05

This is Proctor2013 - Cartilage breakdown, interventions to reduce collagen release (BioModels BIOMD0000000504).

Organism: Homo sapiens
Publication: PMID 24757149, PMID 24285357
Annotated as: GO:0010710, DOID:1222

Proctor2013 - Cartilage breakdown, interventions to reduce collagen release
The molecular pathways involved in cartilage breakdown is studied using this model to examine possible interventions to reduce cartilage collagen release. The model contains three separate submodels, one which describes the IL-1/JNK signalling pathway, secondly the OSM/STAT3 signalling pathway, and lastly a module which includes proMMP (Matrix matalloproteinase) activation, and aggrecan and collagen release.
This model is described in the article:
A computer simulation approach for assessing therapeutic intervention points to prevent cytokine-induced cartilage breakdown.
Proctor CJ, Macdonald C, Milner JM, Rowan AD, Cawston TE.
Arthritis Rheum. 2013 Nov 27.
Abstract:
Objective. To use a novel computational approach to examine the molecular pathways involved in cartilage breakdown and to use computer simulation to test possible interventions to reduce collagen release. Methods. We constructed a computational model of the relevant molecular pathways using the Systems Biology Markup Language (SBML), a computer-readable format of a biochemical network. The model was constructed using our experimental data showing that interleukin-1 (IL-1) and oncostatin M (OSM) act synergistically to up-regulate collagenase protein and activity and initiate cartilage collagen breakdown. Simulations were performed in the COPASI software package. Results. The model predicted that simulated inhibition of c-Jun N-terminal kinase (JNK) or p38 mitogen-activated protein kinase, and over-expression of tissue inhibitor of metalloproteinases 3 (TIMP-3) led to a reduction in collagen release. Over-expression of TIMP-1 was much less effective than TIMP-3 and led to a delay, rather than a reduction, in collagen release. Simulated interventions of receptor antagonists and inhibition of Janus kinase 1 (JAK1), the first kinase in the OSM pathway, were ineffective. So, importantly, the model predicts that it is more effective to intervene at targets which are downstream, such as the JNK pathway, rather than close to the cytokine signal. In vitro experiments confirmed the effectiveness of JNK inhibition. Conclusion. Our study shows the value of computer modelling as a tool for examining possible interventions to reduce cartilage collagen breakdown. The model predicts interventions that either prevent transcription or inhibit activity of collagenases are promising strategies and should be investigated further in an experimental setting. © 2013 American College of Rheumatology. (part 2 of 2)